A KEGG ortholog group

Functional classification:
  KEGG Orthology (KO) > Brite Hierarchies > Protein families: signaling and cellular processes > Transporters
  Transporters > Other transporters > Electrochemical potential-driven transporters

The ortholog described above: riboflavin transporter
KEGG ortholog K23675
Symbol: fmnP, ribU

Genes in model organisms:
  Bacillus subtilis subsp. subtilis 168: fmnP

Cross-references:
  COG: COG3601
  GO: 0032217
  TC: 2.A.87.1

References:
  Burgess CM et al. The riboflavin transporter RibU in Lactococcus lactis: molecular characterization of gene expression and the transport mechanism. J Bacteriol 188:2752-60 (2006) doi:10.1128/JB.188.8.2752-2760.2006
